A KEGG ortholog group

Functional classification
KEGG Orthology (KO) > Not Included in Pathway or Brite > Unclassified: signaling and cellular processes > Transport

Name of this ortholog: divalent anion:Na+ symporter, DASS family
KEGG ortholog K03319
Symbol: TC.DASS

Genes in model organisms
Escherichia coli K-12 MG1655: ybhI
Bacillus subtilis subsp. subtilis 168: yflS

Cross-references
COG: COG0471
TC: 2.A.47

References
Urbany C and Neuhaus HE. Citrate uptake into Pectobacterium atrosepticum is critical for bacterial virulence. Mol Plant Microbe Interact 21:547-54 (2008) doi:10.1094/MPMI-21-5-0547
